Organism: Homo sapiens
Source: Vesiclepedia, tissue

Members (4):
1. CD63, CD81, CD9, PDCD6IP

Category: Synovial mesenchymal stem cells